Organism: Homo sapiens

Steps:

Step 1: Loss-of-function NF1 variants don't stimulate RAS GTPase activity
NF1 is a RAS GTPase activating protein (GAP) that promotes the conversion of the active RAS:GTP to the inactive RAS:GDP form (reviewed in King et al, 2013). Germline loss-of-function mutations in NF1 are associated with neurofibromatosis 1, an autosomal dominant disorder that causes aberrant activation of the RAS signaling pathway (reviewed in Tidyman and Rauen, 2009). More recently, somatic loss-of-function mutations in NF1 have been identified in a number of cancers such as glioblastoma, lung adenocarcinoma, breast and ovarian cancers, leukemia and neuroblastoma, making NF1 a tumor suppressor (Cancer Genome Atlas Research Network, 2008; Parsons et al, 2008; McGillicuddy et al, 2009; Ding et al, 2008; The et al, 1993; Holzel et al, 2010; Maertens et al, 2013; Whittaker et al, 2013; reviewed in Maertens and Cichowski, 2014). Cancer-associated lesions in the NF1 gene range from homozygous deletions of the entire gene to missense or frameshift mutations that truncate and destabilize the protein; these variant alleles are often expressed at very low levels or not at all and where examined, most cells appear to have compromised GAP activities (Basu et al, 1992; De CLue et al, 1992; Bollag et al, 1996; Klose et al, 1998; Updahyaya et al, 1997; Krauthammer et al, 2015; Nissan et al, 2014; Thomas et al, 2012; reviewed in Maertens and Cichowski, 2014).
Failed reaction: it does not take place, and no products form. Normal inputs: NF1 GTPase mutants:SPRED dimer:p21 RAS:GTP
Location: plasma membrane
Where:
  NF1 GTPase mutants:SPRED dimer:p21 RAS:GTP = complex of NF1 GTPase mutants, p21 RAS:GTP, SPRED dimer
  NF1 GTPase mutants = any of NF1 R1276P, NF1 R816*, NF1 F1464L, NF1 R1412S, NF1 K1444E, NF1 L1187I, NF1 A131Vfs*19, NF1 E133Nfs*32, NF1 C324*, NF1 C845Vfs*33, NF1 G1133Dfs*61, NF1 I1009Ffs*3, NF1 Q616Gfs*4, NF1 R1241*, NF1 R69Nfs*7, NF1 S1053*, NF1 S980*, NF1 R1276*, NF1 R1276Q, NF1 R1276L, NF1 R1534*, NF1 R1534Q, NF1 R2517*, NF1 R2637*, NF1 R2637Q, NF1 R304*, NF1 R304Q, NF1 R416*, NF1 R416Q, NF1 R440*, NF1 R440Q, NF1 Y489C, NF1 R2450*, NF1 E163D fs*2, NF1 G849E fs*29
  NF1 A131Vfs*19: with Replacement of residues 131 to 148 by VCLWGFIFSQLQQLQCSL
  NF1 E133Nfs*32: with Replacement of residues 133 to 163 by NFGILPLGFYFLSAATTSMQSLVAFLPGYRN
  NF1 C845Vfs*33: with Replacement of residues 845 to 876 by VPLGECASSREAILAWQPIAHPWVQSVNVRVL
  NF1 G1133Dfs*61: with Replacement of residues 1133 to 1192 by DVSEAGITEALYGPCNVKLTQCQRRQWSHALHRLRLPQGSPDKSYIYGSSDKNPSTRHRI
  NF1 I1009Ffs*3: with Replacement of residues 1009 to 1010 by FK
  NF1 Q616Gfs*4: with Replacement of residues 616 to 618 by GRM
  NF1 R69Nfs*7: with Replacement of residues 69 to 74 by NIWRSC
  NF1 E163D fs*2: with Replacement of residues 163 to 163 by E
  NF1 G849E fs*29: with Replacement of residues 849 to 849 by ECASSREAILAWQPIAHPWVQSVNVRVL
  p21 RAS:GTP = complex of GTP, mature p21 RAS
  mature p21 RAS = any of S-Farn-Me-PalmS KRAS4A, S-Farn-Me PalmS NRAS, S-Farn-Me-2xPalmS HRAS, S-Farn-Me KRAS4B
  S-Farn-Me-PalmS KRAS4A: with S-farnesyl-L-cysteine methyl ester at 186, S-palmitoyl-L-cysteine at 180
  S-Farn-Me PalmS NRAS: with S-farnesyl-L-cysteine methyl ester at 186, S-palmitoyl-L-cysteine at 181
  S-Farn-Me-2xPalmS HRAS: with S-farnesyl-L-cysteine methyl ester at 186, S-palmitoyl-L-cysteine at 181, S-palmitoyl-L-cysteine at 184
  S-Farn-Me KRAS4B: with S-farnesyl-L-cysteine methyl ester at 185
  SPRED dimer = any of SPRED1 dimer, SPRED2 dimer, SPRED3 dimer
  SPRED1 dimer = complex of 2 SPRED1
  SPRED2 dimer = complex of 2 SPRED2
  SPRED3 dimer = complex of 2 SPRED3
Evidence (PubMed): 19467855, 23171796, 19573811, 1568246, 22108604, 8490657, 24576830, 9668168, 18772396, 20655465, 18772890, 1570015, 26214590, 23443682, 8563751, 18948947

Participating genes (7): HRAS, KRAS, NF1, NRAS, SPRED1, SPRED2, SPRED3

Pathway: RAS signaling downstream of NF1 loss-of-function variants
Reactome R-HSA-6802953

Parent pathway: Oncogenic MAPK signaling

NF1 is a RAS GAP that stimulates the intrinsic RAS GTPase activity, thereby shifting the RAS pathway towards the inactive state (reviewed in King et al, 2013). Loss-of-function mutations in NF1 have been identified both in germline diseases like neurofibromatosis 1 and in a range of sporadically occurring cancers. These mutations, which range from complete gene deletions to missense or frameshift mutations, generally decrease NF1 protein levels and abrogate RAS GAP activity in the cells, resulting in constitutive RAS pathway activation (reviewed in Maertens and Cichowski, 2014; Tidyman and Rauen, 2009; Ratner and Miller, 2015).
Evidence (PubMed): 19467855, 25877329, 23443682, 24814062